ZINC08438472
organism not stated, Comparative Toxicogenomics Database, MeSH C000601361

ZINC08438472 results in increased activity of protein:
- PPARA (PMID 25491112)
